Activation, HIF-1 leads to Apoptosis
Key event relationship 1365, AOP-Wiki
Upstream event: Activation, HIF-1
Downstream event: Apoptosis

Part of:
- NADPH oxidase and P38 MAPK activation leading to reproductive failure in Caenorhabditis elegans (AOP 207)